Curated chemical-gene interactions, Comparative Toxicogenomics Database
Organism: Rattus norvegicus

Interactions in context:
- the compound binds to and results in decreased activity of SLC25A20 protein (PMID 18452908)
- the compound inhibits the reaction [SLC25A20 protein results in increased transport of Carnitine] (PMID 18452908)

Compound: Cefonicid (MeSH D015790)
